3-Oxodecanoyl-[acp] (Homo sapiens): relations recorded in Recon X
These relations were computed from reaction records, so a cited paper may support only one of the underlying steps.

3-Oxodecanoyl-[acp] is produced from (R)-3-hydroxydecanoyl-ACP [PMID 4452359, 6137188, 7567999, 7834997, 8962082, 11750882]; carboxyacetyl-[acyl-carrier protein] [PMID 4452359, 6137188, 7567999, 7834997, 8962082, 11750882]; octanoyl-[acyl-carrier protein] [PMID 4452359, 6137188, 7567999, 7834997, 8962082, 11750882].
3-Oxodecanoyl-[acp] is used to produce (R)-3-hydroxydecanoyl-ACP [PMID 4452359, 6137188, 7567999, 7834997, 8962082, 11750882]; carboxyacetyl-[acyl-carrier protein] [PMID 4452359, 6137188, 7567999, 7834997, 8962082, 11750882]; octanoyl-[acyl-carrier protein] [PMID 4452359, 6137188, 7567999, 7834997, 8962082, 11750882].
3-Oxodecanoyl-[acp] reacts with carbon dioxide [PMID 4452359, 6137188, 7567999, 7834997, 8962082, 11750882]; holo-[acyl-carrier protein] [PMID 4452359, 6137188, 7567999, 7834997, 8962082, 11750882].